Automatic matches of the figure's words to Caenorhabditis elegans gene names (unchecked): smoc-1, lon-2, dbl-1, sma-6, daf-4, sma-2, sma-3, sma-4

Caption: A model for SMOC-1 function in the BMP pathway to regulate body size. SMOC-1 acts through the BMP ligand DBL-1/BMP, and in part by antagonizing LON-2/glypican, to promote BMP signaling. BMP signaling in turn promotes the intestinal expression of smoc-1, thus creating a positive feedback loop. Red lines do not imply direct interaction.
Paper: The Caenorhabditis elegans SMOC-1 Protein Acts Cell Nonautonomously To Promote Bone Morphogenetic Protein Signaling. Melisa S. DeGroot, et al. Genetics. 2019 Feb;211(2):683-702. PMC6366928, F9
Pathway figure: Model for SMOC-1 function in the BMP pathway to regulate body size
